# MFP2, fatty acid beta-oxidation multifunctional protein MFP2 (Arabidopsis thaliana)

Lipid-related gene in the LIPID MAPS Proteome Database (LMP010758). Gene ID 819870. UniProt Q9ZPI5.

Synonyms: ATMFP2; F3E22.20; MFP2; multifunctional protein 2; MULTIFUNCTIONAL PROTEIN 2
EC Number: 4.2.1.17
Summary: Encodes a multifunctional protein. Involved in peroxisomal fatty acid beta oxidation. Loss-of-function mutant lacks hydroxyacyl-CoA dehydrogenase activity and have reduced levels of long-chain enoyl-CoA hydratase activity. The mutant has fewer but larger peroxisomes.
Biophysicochemical Properties: Kinetic parameters: KM=240 uM for crotonyl-CoA {ECO:0000269 PubMed:10521521};
Catalytic Activity: (3S)-3-hydroxyacyl-CoA = trans-2(or 3)-enoyl- CoA + H(2)O.
Catalytic Activity: (3Z)-dodec-3-enoyl-CoA = (2E)-dodec-2-enoyl- CoA.
Catalytic Activity: (S)-3-hydroxyacyl-CoA + NAD(+) = 3-oxoacyl-CoA + NADH.
Catalytic Activity: (S)-3-hydroxybutanoyl-CoA = (R)-3- hydroxybutanoyl-CoA.
Disruption Phenotype: Accumulation of long-chain acyl-CoA substrates and increased size of peroxisomes. {ECO:0000269 PubMed:16507084}.
Function: Involved in peroxisomal fatty acid beta-oxidation during seed germination. Possesses enoyl-CoA hydratase activity against long chain substrates (C14-C18) and 3-hydroxyacyl-CoA dehydrogenase activity against chains of variable sizes (C6-C18). {ECO:0000269 PubMed:10521521, ECO:0000269 PubMed:16507084, ECO:0000269 PubMed:20463021}.
Pathway: Lipid metabolism; fatty acid beta-oxidation.
Similarity: In the central section; belongs to the 3-hydroxyacyl- CoA dehydrogenase family. {ECO:0000305}.
Similarity: In the N-terminal section; belongs to the enoyl-CoA hydratase/isomerase family. {ECO:0000305}.
Subcellular Location: Glyoxysome {ECO:0000305}. Peroxisome {ECO:0000305}.
Tissue Specificity: Highly expressed in senescing leaves and at lower levels in flowers and siliques. {ECO:0000269 PubMed:10816107}.
KEGG pathways: alpha-Linolenic acid metabolism; Fatty acid degradation
GO function: 3-hydroxyacyl-CoA dehydrogenase activity (IDA); 3-hydroxybutyryl-CoA epimerase activity (IEA); coenzyme binding (IEA); dodecenoyl-CoA delta-isomerase activity (IEA); enoyl-CoA hydratase activity (IEA); long-chain-enoyl-CoA hydratase activity (IDA)
GO process: fatty acid beta-oxidation (IEP)
GO component: cell wall (IDA); glyoxysome (IEA); nucleolus (IDA); peroxisome (IDA); plasmodesma (IDA)
Domains: 3-hydroxyacyl-CoA dehydrogenase, C-terminal; 3-hydroxyacyl-CoA dehydrogenase, NAD binding; 3-hydroxyacyl-CoA dehydrogenase, conserved site; 6-phosphogluconate dehydrogenase, C-terminal-like; ClpP/crotonase-like domain; Crotonase_core_superfam; Dehydrogenase, multihelical; Enoyl-CoA hydratase/isomerase, conserved site; NAD(P)-binding domain